RHEA:85387: an N(4)-{beta-D-GlcNAc-(1->2)-alpha-D-Man-(1->3)-[beta-D-GlcNAc-(1->4)]-[alpha-Neu5Ac-(2->3)-beta-D-Gal-(1->4)-beta-D-GlcNAc-(1->2)-alpha-D-Man-(1->6)]-beta-D-Man-(1->4)-beta-D-GlcNAc-(1->4)-[alpha-L-Fuc-(1->6)]-beta-D-GlcNAc}-L-asparaginyl-[protein] + UDP-alpha-D-galactose = an N(4)-{beta-D-Gal-(1->4)-beta-D-GlcNAc-(1->2)-alpha-D-Man-(1->3)-[beta-D-GlcNAc-(1->4)]-[alpha-Neu5Ac-(2->3)-beta-D-Gal-(1->4)-beta-D-GlcNAc-(1->2)-alpha-D-Man-(1->6)]-beta-D-Man-(1->4)-beta-D-GlcNAc-(1->4)-[alpha-L-Fuc-(1->6)]-beta-D-GlcNAc}-L-asparaginyl-[protein] + UDP + H(+)

Left side:
- an N(4)-{beta-D-GlcNAc-(1->2)-alpha-D-Man-(1->3)-[beta-D-GlcNAc-(1->4)]-[alpha-Neu5Ac-(2->3)-beta-D-Gal-(1->4)-beta-D-GlcNAc-(1->2)-alpha-D-Man-(1->6)]-beta-D-Man-(1->4)-beta-D-GlcNAc-(1->4)-[alpha-L-Fuc-(1->6)]-beta-D-GlcNAc}-L-asparaginyl-[protein]: GENERIC:20568; reactive part an N(4)-{beta-D-GlcNAc-(1->2)-alpha-D-Man-(1->3)-[beta-D-GlcNAc-(1->4)]-[alpha-Neu5Ac-(2->3)-beta-D-Gal-(1->4)-beta-D-GlcNAc-(1->2)-alpha-D-Man-(1->6)]-beta-D-Man-(1->4)-beta-D-GlcNAc-(1->4)-[alpha-L-Fuc-(1->6)]-beta-D-GlcNAc}-L-Asn residue (CHEBI:234333)
- UDP-alpha-D-galactose [UDP-α-D-galactose(2−)]: CHEBI:66914; formula C15H22N2O17P2, charge -2; SMILES O=c1ccn([C@@H]2O[C@H](COP(=O)([O-])OP(=O)([O-])O[C@H]3O[C@H](CO)[C@H](O)[C@H](O)[C@H]3O)[C@@H](O)[C@H]2O)c(=O)[nH]1
Right side:
- an N(4)-{beta-D-Gal-(1->4)-beta-D-GlcNAc-(1->2)-alpha-D-Man-(1->3)-[beta-D-GlcNAc-(1->4)]-[alpha-Neu5Ac-(2->3)-beta-D-Gal-(1->4)-beta-D-GlcNAc-(1->2)-alpha-D-Man-(1->6)]-beta-D-Man-(1->4)-beta-D-GlcNAc-(1->4)-[alpha-L-Fuc-(1->6)]-beta-D-GlcNAc}-L-asparaginyl-[protein]: GENERIC:20569; reactive part an N(4)-{beta-D-Gal-(1->4)-beta-D-GlcNAc-(1->2)-alpha-D-Man-(1->3)-[beta-D-GlcNAc-(1->4)]-[alpha-Neu5Ac-(2->3)-beta-D-Gal-(1->4)-beta-D-GlcNAc-(1->2)-alpha-D-Man-(1->6)]-beta-D-Man-(1->4)-beta-D-GlcNAc-(1->4)-[alpha-L-Fuc-(1->6)]-beta-D-GlcNAc}-L-Asn residue (CHEBI:234336)
- UDP [UDP(3−)]: CHEBI:58223; formula C9H11N2O12P2, charge -3; SMILES O=c1ccn([C@@H]2O[C@H](COP(=O)([O-])OP(=O)([O-])[O-])[C@@H](O)[C@H]2O)c(=O)[nH]1
- H(+) [hydron]: CHEBI:15378; formula H, charge 1; SMILES [H+]
Reaction SMILES (left to right): *N[C@@H](CC(=O)N[C@@H]1O[C@H](CO[C@]2([H])O[C@@H](C)[C@@H](O)[C@@H](O)[C@@H]2O)[C@@H](O[C@@H]2O[C@H](CO)[C@@H](O[C@@H]3O[C@H](CO[C@H]4O[C@H](CO)[C@@H](O)[C@H](O)[C@@H]4O[C@@H]4O[C@H](CO)[C@@H](O[C@@H]5O[C@H](CO)[C@H](O)[C@H](O[C@]6(C(=O)[O-])C[C@H](O)[C@@H](NC(C)=O)[C@]([H])([C@H](O)[C@H](O)CO)O6)[C@H]5O)[C@H](O)[C@H]4NC(C)=O)[C@@H](O[C@@H]4O[C@H](CO)[C@@H](O)[C@H](O)[C@H]4NC(C)=O)[C@H](O[C@H]4O[C@H](CO)[C@@H](O)[C@H](O)[C@@H]4O[C@@H]4O[C@H](CO)[C@@H](O)[C@H](O)[C@H]4NC(C)=O)[C@@H]3O)[C@H](O)[C@H]2NC(C)=O)[C@H](O)[C@H]1NC(C)=O)C(*)=O.O=C1C=CN([C@@H]2O[C@H](COP(=O)([O-])OP(=O)([O-])O[C@H]3O[C@H](CO)[C@H](O)[C@H](O)[C@H]3O)[C@@H](O)[C@H]2O)C(=O)N1>>*N[C@@H](CC(=O)N[C@@H]1O[C@H](CO[C@]2([H])O[C@@H](C)[C@@H](O)[C@@H](O)[C@@H]2O)[C@@H](O[C@@H]2O[C@H](CO)[C@@H](O[C@@H]3O[C@H](CO[C@H]4O[C@H](CO)[C@@H](O)[C@H](O)[C@@H]4O[C@@H]4O[C@H](CO)[C@@H](O[C@@H]5O[C@H](CO)[C@H](O)[C@H](O[C@]6(C(=O)[O-])C[C@H](O)[C@@H](NC(C)=O)[C@]([H])([C@H](O)[C@H](O)CO)O6)[C@H]5O)[C@H](O)[C@H]4NC(C)=O)[C@@H](O[C@@H]4O[C@H](CO)[C@@H](O)[C@H](O)[C@H]4NC(C)=O)[C@H](O[C@H]4O[C@H](CO)[C@@H](O)[C@H](O)[C@@H]4O[C@@H]4O[C@H](CO)[C@@H](O[C@@H]5O[C@H](CO)[C@H](O)[C@H](O)[C@H]5O)[C@H](O)[C@H]4NC(C)=O)[C@@H]3O)[C@H](O)[C@H]2NC(C)=O)[C@H](O)[C@H]1NC(C)=O)C(*)=O.O=C1C=CN([C@@H]2O[C@H](COP(=O)([O-])OP(=O)([O-])[O-])[C@@H](O)[C@H]2O)C(=O)N1.[H+]
Status: approved, chemically balanced.

Enzymes curated in Swiss-Prot (4 proteins, 4 organisms):
- Homo sapiens (Human): B4GALT1, Beta-1,4-galactosyltransferase 1 (P15291; physiological direction left-to-right; experimental; PMID:37632720)
- Bos taurus (Bovine): B4GALT1, Beta-1,4-galactosyltransferase 1 (P08037; physiological direction left-to-right; by similarity)
- Mus musculus (Mouse): B4galt1, Beta-1,4-galactosyltransferase 1 (P15535; physiological direction left-to-right; by similarity)
- Rattus norvegicus (Rat): B4galt1, Beta-1,4-galactosyltransferase 1 (P80225; physiological direction left-to-right; by similarity)

Literature: PMID:37632720
